Regulon: AcnR regulon
Species: Mycobacterium tuberculosis H37Rv
Database: RegPrecise 3
Biological process: Tricarboxylic acid cycle
Effector: Citrate
Regulator family: TetR
Regulator locus tag: Rv1474c
Regulog: AcnR - Mycobacteriaceae
Regulator type: Transcription factor
Size: 2 genes in 1 operons
Method: comparative genomics reconstruction; positions are relative to the first gene's start codon

Regulated operons:
- acnA-acnR. Site: CAGGACAAGCGTACTG at -80 (score 5.8). Genes: acnA (Rv1475c): Aconitate hydratase (EC 4.2.1.3); acnR (Rv1474c): Aconitase gene transcriptional regulator AcnR, TetR family.
